Reaction: H2O + p-Nitrophenyl-alpha-D-galactoside <-> alpha-D-Galactose + p-Nitrophenol (SABIO-RK)
MetaNetX Reaction: MNXR151287
MetaCyc Reaction: RXN-17830

Aspergillus niger: alpha-galactosidase (EC 3.2.1.22). Source: Glycoprotein enzymes secreted by Aspergillus niger: purification and properties of alpha-glaactosidase (PMID 14112).
  H2O + p-Nitrophenyl-alpha-D-galactoside => alpha-D-Galactose + p-Nitrophenol; rate law Michaelis-Menten; pH 5, 37 °C; concentration(p-Nitrophenyl-alpha-D-galactoside) 0 to 0.0008 M, Km(p-Nitrophenyl-alpha-D-galactoside) 0.00018 M, concentration(unknown compound) 0.0267 mg/ml, Vmax 2.5e-05 mol s^-1 g^-1
Bacteroides fragilis: alpha-galactosidase (EC 3.2.1.22), glaA (Q5L7M8). Source: Identification of a GH110 subfamily of alpha 1,3-galactosidases: novel enzymes for removal of the alpha 3Gal xenotransplantation antigen (PMID 18227066).
  p-Nitrophenyl-alpha-D-galactoside + H2O => alpha-D-Galactose + p-Nitrophenol; rate law Michaelis-Menten; recombinant; pH 6.8, 26 °C; kcat 0.38 ± 0.01 s^-1, Km(p-Nitrophenyl-alpha-D-galactoside) 0.0007 ± 4e-05 M, kcat/Km(p-Nitrophenyl-alpha-D-galactoside) 540 M^-1 s^-1, concentration(p-Nitrophenyl-alpha-D-galactoside) 0.0001 to 0.01 M
Bacteroides fragilis: alpha-galactosidase (EC 3.2.1.22), glaB (Q5LGZ8). Source: Identification of a GH110 subfamily of alpha 1,3-galactosidases: novel enzymes for removal of the alpha 3Gal xenotransplantation antigen (PMID 18227066).
  p-Nitrophenyl-alpha-D-galactoside + H2O => alpha-D-Galactose + p-Nitrophenol; rate law Michaelis-Menten; recombinant; pH 6.8, 26 °C; kcat/Km(p-Nitrophenyl-alpha-D-galactoside) 800 M^-1 s^-1, Km(p-Nitrophenyl-alpha-D-galactoside) 0.0052 ± 0.0001 M, concentration(p-Nitrophenyl-alpha-D-galactoside) 0.0001 to 0.01 M, kcat 3.9 ± 0.1 s^-1
Bacteroides thetaiotaomicron: alpha-galactosidase (EC 3.2.1.22).
  H2O + p-Nitrophenyl-alpha-D-galactoside => alpha-D-Galactose + p-Nitrophenol; rate law Michaelis-Menten; recombinant; pH 6.6, 37 °C; concentration(p-Nitrophenyl-alpha-D-galactoside) 2e-05 to 0.0012 M, concentration(Ca2+) 0.01 M, concentration(unknown compound) 1e-08 M, Km(p-Nitrophenyl-alpha-D-galactoside) 0.00023 ± 1e-05 M, kcat 91 ± 2 s^-1, kcat/Km(p-Nitrophenyl-alpha-D-galactoside) 3.91e+05 M^-1 s^-1
  H2O + p-Nitrophenyl-alpha-D-galactoside => alpha-D-Galactose + p-Nitrophenol; rate law Michaelis-Menten; recombinant; pH 6, 35 °C; concentration(unknown compound) 1.1e-09 M, Km(p-Nitrophenyl-alpha-D-galactoside) 0.00031 ± 2.4e-05 M, kcat 244 ± 2.5 s^-1, unknown(p-Nitrophenyl-alpha-D-galactoside) 286.7 s^-1, concentration(p-Nitrophenyl-alpha-D-galactoside) 0.0001 to 0.0024 M, kcat/Km(p-Nitrophenyl-alpha-D-galactoside) 7.78e+05 M^-1 s^-1
Cucumis sativus: alpha-galactosidase (EC 3.2.1.22).
  H2O + p-Nitrophenyl-alpha-D-galactoside => alpha-D-Galactose + p-Nitrophenol; rate law Competitive product inhibition; pH 4.6, 30 °C; concentration(p-Nitrophenyl-alpha-D-galactoside) 0 to 0.001 M, IC50(alpha-D-Galactose) 0.002 M, Km(p-Nitrophenyl-alpha-D-galactoside) 0.00022 M, Ki(alpha-D-Galactose) 0.00045 M, Vmax 1.628e-07 M s^-1
Cucumis sativus: alpha-galactosidase (EC 3.2.1.22). Source: Characterization of alpha-Galactosidase from Cucumber Leaves (PMID 16661511).
  p-Nitrophenyl-alpha-D-galactoside + H2O => alpha-D-Galactose + p-Nitrophenol; tissue leaf; rate law Competitive product inhibition; pH 4.6, 30 °C; concentration(p-Nitrophenyl-alpha-D-galactoside) 0 to 0.001 M, IC50(alpha-D-Galactose) 0.002 M, Km(p-Nitrophenyl-alpha-D-galactoside) 0.00032 M, Ki(alpha-D-Galactose) 0.00065 M, Vmax 5.333e-08 M s^-1
  H2O + p-Nitrophenyl-alpha-D-galactoside => alpha-D-Galactose + p-Nitrophenol; tissue leaf; pH 4.6, 30 °C; Km(p-Nitrophenyl-alpha-D-galactoside) 0.00022 M, concentration(p-Nitrophenyl-alpha-D-galactoside) 0 to 0.001 M, Vmax 1.628e-07 M s^-1
  p-Nitrophenyl-alpha-D-galactoside + H2O => alpha-D-Galactose + p-Nitrophenol; tissue leaf; pH 4.6, 30 °C; Km(p-Nitrophenyl-alpha-D-galactoside) 0.00032 M, Vmax 5.333e-08 M s^-1, concentration(p-Nitrophenyl-alpha-D-galactoside) 0 to 0.001 M
Cucurbita pepo: alpha-galactosidase (EC 3.2.1.22).
  H2O + p-Nitrophenyl-alpha-D-galactoside => p-Nitrophenol + alpha-D-Galactose; rate law Michaelis-Menten; pH 7.5, 30 °C; Km(p-Nitrophenyl-alpha-D-galactoside) 0.0014 M, Vmax 5.833e-05 mol s^-1 g^-1
Cucurbita pepo: alpha-galactosidase (EC 3.2.1.22). Source: Partial Purification and Properties of an Alkaline alpha-Galactosidase from Mature Leaves of Cucurbita pepo (PMID 16662884).
  p-Nitrophenyl-alpha-D-galactoside + H2O => alpha-D-Galactose + p-Nitrophenol; tissue leaf; inhibited by Galactose
  p-Nitrophenyl-alpha-D-galactoside + H2O => p-Nitrophenol + alpha-D-Galactose; tissue leaf; inhibited by Stachyose
  H2O + p-Nitrophenyl-alpha-D-galactoside => alpha-D-Galactose + p-Nitrophenol; tissue leaf; inhibited by 1-alpha-D-Galactosyl-myo-inositol
  H2O + p-Nitrophenyl-alpha-D-galactoside => alpha-D-Galactose + p-Nitrophenol; tissue leaf; inhibited by Raffinose
  values for wildtype, pH 7.5, 30.0 °C: Km(p-Nitrophenyl-alpha-D-galactoside) 0.0014 M
Ganoderma lucidum: alpha-galactosidase (EC 3.2.1.22). Source: Purification and characterization of thermostable alpha-galactosidase from Ganoderma lucidum (PMID 12913291).
  H2O + p-Nitrophenyl-alpha-D-galactoside => p-Nitrophenol + alpha-D-Galactose; tissue fruit body; rate law Michaelis-Menten; pH 6, 40 °C; Km(p-Nitrophenyl-alpha-D-galactoside) 0.0004 M, concentration(p-Nitrophenyl-alpha-D-galactoside) 0 to 0.004 M
Klebsiella pneumoniae: alpha-galactosidase (EC 3.2.1.22). Source: Purification and characterization of α-galactosidase isolated from Klebsiella pneumoniae in the human oral cavity (PMID 38244734).
  H2O + p-Nitrophenyl-alpha-D-galactoside => alpha-D-Galactose + p-Nitrophenol
Rattus norvegicus: alpha-galactosidase (EC 3.2.1.22). Source: Effects of several alcohols on glycosidase activities in rat liver and brain (PMID 1499277).
  p-Nitrophenyl-alpha-D-galactoside + H2O => p-Nitrophenol + alpha-D-Galactose; tissue liver; rate law Michaelis-Menten; pH 4.5, 37 °C; Vmax 3.75e-08 ± 5.167e-09 katal g^-1, concentration(p-Nitrophenyl-alpha-D-galactoside) 0.0001 to 0.0064 M, Km(p-Nitrophenyl-alpha-D-galactoside) 0.00353 ± 0.00028 M
  H2O + p-Nitrophenyl-alpha-D-galactoside => p-Nitrophenol + alpha-D-Galactose; tissue liver; rate law Michaelis-Menten; pH 4.5, 37 °C; Vmax 4.683e-08 ± 7.167e-09 katal g^-1, Km(p-Nitrophenyl-alpha-D-galactoside) 0.00375 ± 0.00074 M, concentration(p-Nitrophenyl-alpha-D-galactoside) 0.0001 to 0.0064 M
  p-Nitrophenyl-alpha-D-galactoside + H2O => p-Nitrophenol + alpha-D-Galactose; tissue liver; rate law Michaelis-Menten; pH 4.5, 37 °C; concentration(p-Nitrophenyl-alpha-D-galactoside) 0.0001 to 0.0064 M, Vmax 3.283e-08 ± 6.333e-09 katal g^-1, Km(p-Nitrophenyl-alpha-D-galactoside) 0.00335 ± 0.00026 M
  p-Nitrophenyl-alpha-D-galactoside + H2O => alpha-D-Galactose + p-Nitrophenol; tissue liver; rate law Michaelis-Menten; pH 4.5, 37 °C; Vmax 3.817e-08 ± 1.583e-08 katal g^-1, concentration(p-Nitrophenyl-alpha-D-galactoside) 0.0001 to 0.0064 M, Km(p-Nitrophenyl-alpha-D-galactoside) 0.00355 ± 0.00045 M
  p-Nitrophenyl-alpha-D-galactoside + H2O => alpha-D-Galactose + p-Nitrophenol; tissue liver; rate law Michaelis-Menten; pH 4.5, 37 °C; Vmax 3.383e-08 ± 6.167e-09 katal g^-1, Km(p-Nitrophenyl-alpha-D-galactoside) 0.00356 ± 0.00028 M, concentration(p-Nitrophenyl-alpha-D-galactoside) 0.0001 to 0.0064 M
  H2O + p-Nitrophenyl-alpha-D-galactoside => alpha-D-Galactose + p-Nitrophenol; tissue brain; rate law Michaelis-Menten; pH 4.5, 37 °C; Vmax 4.783e-08 ± 2.167e-09 katal g^-1, concentration(p-Nitrophenyl-alpha-D-galactoside) 0.0001 to 0.0064 M, Km(p-Nitrophenyl-alpha-D-galactoside) 0.00351 ± 0.00012 M
  H2O + p-Nitrophenyl-alpha-D-galactoside => p-Nitrophenol + alpha-D-Galactose; tissue brain; rate law Michaelis-Menten; pH 4.5, 37 °C; Vmax 4.817e-08 ± 1.667e-09 katal g^-1, concentration(p-Nitrophenyl-alpha-D-galactoside) 0.0001 to 0.0064 M, Km(p-Nitrophenyl-alpha-D-galactoside) 0.00357 ± 0.00017 M
  p-Nitrophenyl-alpha-D-galactoside + H2O => p-Nitrophenol + alpha-D-Galactose; tissue brain; rate law Michaelis-Menten; pH 4.5, 37 °C; Vmax 4.567e-08 ± 1.167e-09 katal g^-1, concentration(p-Nitrophenyl-alpha-D-galactoside) 0.0001 to 0.0064 M, Km(p-Nitrophenyl-alpha-D-galactoside) 0.00357 ± 0.00014 M
  p-Nitrophenyl-alpha-D-galactoside + H2O => p-Nitrophenol + alpha-D-Galactose; tissue brain; rate law Michaelis-Menten; pH 4.5, 37 °C; Km(p-Nitrophenyl-alpha-D-galactoside) 0.0036 ± 0.00027 M, concentration(p-Nitrophenyl-alpha-D-galactoside) 0.0001 to 0.0064 M, Vmax 4.833e-08 ± 8.334e-10 katal g^-1
  H2O + p-Nitrophenyl-alpha-D-galactoside => p-Nitrophenol + alpha-D-Galactose; tissue brain; rate law Michaelis-Menten; pH 4.5, 37 °C; concentration(p-Nitrophenyl-alpha-D-galactoside) 0.0001 to 0.0064 M, Km(p-Nitrophenyl-alpha-D-galactoside) 0.00356 ± 0.00016 M, Vmax 4.667e-08 ± 8.334e-10 katal g^-1
Spodoptera frugiperda: alpha-galactosidase (EC 3.2.1.22). Source: Alpha-galactosidases from the larval midgut of Tenebrio molitor (Coleoptera) and Spodoptera frugiperda (Lepidoptera) (PMID 11163310).
  H2O + p-Nitrophenyl-alpha-D-galactoside => p-Nitrophenol + alpha-D-Galactose; tissue midgut; rate law Michaelis-Menten; pH 5.8, 30 °C; Vmax/Km(p-Nitrophenyl-alpha-D-galactoside) 0.000125 katal M^-1 g^-1, Vmax 1.5e-06 ± 1.667e-07 katal g^-1, Km(p-Nitrophenyl-alpha-D-galactoside) 0.012 ± 0.003 M, concentration(p-Nitrophenyl-alpha-D-galactoside) 0 to 0.0025 M
  H2O + p-Nitrophenyl-alpha-D-galactoside => p-Nitrophenol + alpha-D-Galactose; tissue midgut; inhibited by D-Galactono-1,4-lactone; rate law Competitive inhibition; pH 5.8, 30 °C; Ki(D-Galactono-1,4-lactone) 0.0431 ± 0.0006 M, concentration(p-Nitrophenyl-alpha-D-galactoside) 0.0025 M
  p-Nitrophenyl-alpha-D-galactoside + H2O => alpha-D-Galactose + p-Nitrophenol; tissue midgut; inhibited by Galactose; rate law Competitive inhibition; pH 5.8, 30 °C; Ki(Galactose) 0.0056 ± 0.0005 M, concentration(p-Nitrophenyl-alpha-D-galactoside) 0.0025 M
  H2O + p-Nitrophenyl-alpha-D-galactoside => p-Nitrophenol + alpha-D-Galactose; tissue midgut; inhibited by Tromethamine; rate law Competitive inhibition; pH 5.8, 30 °C; concentration(p-Nitrophenyl-alpha-D-galactoside) 0.0025 M, Ki(Tromethamine) 0.012 ± 0.0001 M
  H2O + p-Nitrophenyl-alpha-D-galactoside => alpha-D-Galactose + p-Nitrophenol; tissue midgut; inhibited by Melibiose; rate law Competitive inhibition; pH 5.8, 30 °C; concentration(p-Nitrophenyl-alpha-D-galactoside) 0.0025 M, Ki(Melibiose) 0.0103 ± 0.0002 M
  p-Nitrophenyl-alpha-D-galactoside + H2O => p-Nitrophenol + alpha-D-Galactose; tissue midgut; inhibited by Raffinose; rate law Competitive inhibition; pH 5.8, 30 °C; Ki(Raffinose) 0.009 ± 0.001 M, concentration(p-Nitrophenyl-alpha-D-galactoside) 0.0025 M
  H2O + p-Nitrophenyl-alpha-D-galactoside => p-Nitrophenol + alpha-D-Galactose; tissue midgut; inhibited by Stachyose; rate law Competitive inhibition; pH 5.8, 30 °C; concentration(p-Nitrophenyl-alpha-D-galactoside) 0.0025 M, Ki(Stachyose) 0.0066 ± 0.0006 M
Sulfolobus solfataricus: alpha-galactosidase (EC 3.2.1.22), galS (Q97U94). Source: Identification of a novel alpha-galactosidase from the hyperthermophilic archaeon Sulfolobus solfataricus (PMID 16547025).
  H2O + p-Nitrophenyl-alpha-D-galactoside => alpha-D-Galactose + p-Nitrophenol; recombinant; pH 5, 80 °C; kcat/Km(p-Nitrophenyl-alpha-D-galactoside) 7.036e+05 ± 1.57e+04 M^-1 s^-1, Vmax 0.000805 ± 1.833e-05 mol s^-1 g^-1, concentration(p-Nitrophenyl-alpha-D-galactoside) 0.001 M, Km(p-Nitrophenyl-alpha-D-galactoside) 8.5e-05 ± 9e-06 M
  p-Nitrophenyl-alpha-D-galactoside + H2O => p-Nitrophenol + alpha-D-Galactose; pH 5, 80 °C; Km(p-Nitrophenyl-alpha-D-galactoside) 8e-05 ± 1e-05 M, concentration(p-Nitrophenyl-alpha-D-galactoside) 0.001 M
Tenebrio molitor: alpha-galactosidase (EC 3.2.1.22).
  H2O + p-Nitrophenyl-alpha-D-galactoside => p-Nitrophenol + alpha-D-Galactose; rate law Competitive inhibition; pH 5, 30 °C; Ki(D-Galactono-1,4-lactone) 0.0092 ± 0.0001 M, concentration(p-Nitrophenyl-alpha-D-galactoside) 0.0025 M
Tenebrio molitor: alpha-galactosidase (EC 3.2.1.22). Source: Alpha-galactosidases from the larval midgut of Tenebrio molitor (Coleoptera) and Spodoptera frugiperda (Lepidoptera) (PMID 11163310).
  H2O + p-Nitrophenyl-alpha-D-galactoside => p-Nitrophenol + alpha-D-Galactose; tissue midgut; rate law Michaelis-Menten; pH 5, 30 °C; Vmax 2.333e-06 ± 5e-07 katal g^-1, Km(p-Nitrophenyl-alpha-D-galactoside) 0.0032 ± 0.0002 M, concentration(p-Nitrophenyl-alpha-D-galactoside) 0 to 0.0025 M, Vmax/Km(p-Nitrophenyl-alpha-D-galactoside) 0.0007333 katal M^-1 g^-1
  p-Nitrophenyl-alpha-D-galactoside + H2O => p-Nitrophenol + alpha-D-Galactose; tissue midgut; inhibited by Galactose; rate law Competitive inhibition; pH 5, 30 °C; concentration(Galactose) 0 to 0.02 M, Ki(Galactose) 0.0035 ± 0.0007 M, concentration(p-Nitrophenyl-alpha-D-galactoside) 0.001 to 0.005 M
  p-Nitrophenyl-alpha-D-galactoside + H2O => p-Nitrophenol + alpha-D-Galactose; tissue midgut; inhibited by Tromethamine; rate law Competitive inhibition; pH 5, 30 °C; Ki(Tromethamine) 0.0096 ± 0.0002 M, concentration(p-Nitrophenyl-alpha-D-galactoside) 0.0025 M
  H2O + p-Nitrophenyl-alpha-D-galactoside => p-Nitrophenol + alpha-D-Galactose; tissue midgut; inhibited by Melibiose; rate law Competitive inhibition; pH 5, 30 °C; Ki(Melibiose) 0.0077 ± 0.0004 M, concentration(p-Nitrophenyl-alpha-D-galactoside) 0.0025 M
  H2O + p-Nitrophenyl-alpha-D-galactoside => p-Nitrophenol + alpha-D-Galactose; tissue midgut; inhibited by Raffinose; rate law Competitive inhibition; pH 5, 30 °C; Ki(Raffinose) 0.0131 ± 0.0001 M, concentration(p-Nitrophenyl-alpha-D-galactoside) 0.0025 M
  H2O + p-Nitrophenyl-alpha-D-galactoside => alpha-D-Galactose + p-Nitrophenol; tissue midgut; inhibited by Stachyose; rate law Competitive inhibition; pH 5, 30 °C; Ki(Stachyose) 0.0116 ± 0.0001 M, concentration(p-Nitrophenyl-alpha-D-galactoside) 0.0025 M
Thermotoga maritima: alpha-glucosidase (EC 3.2.1.20), aglA (O33830). Source: Thermotoga maritima AglA, an extremely thermostable NAD+-, Mn2+-, and thiol-dependent alpha-glucosidase (PMID 10972187).
  H2O + p-Nitrophenyl-alpha-D-galactoside => p-Nitrophenol + alpha-D-Galactose; recombinant; pH 7, 60 °C; kcat 10.48 s^-1, concentration(p-Nitrophenyl-alpha-D-galactoside) 0.003 M, Km(p-Nitrophenyl-alpha-D-galactoside) 0.00053 M, Vmax 0.0001903 mol s^-1 g^-1, concentration(unknown compound) 0.063 mg/ml